Participants:
- (6Z,9Z,12Z)-octadecatrienoyl-CoA [γ-linolenoyl-CoA(4−)]: CHEBI:57363; formula C39H60N7O17P3S, charge -4; SMILES CCCCC/C=C\C/C=C\C/C=C\CCCCC(=O)SCCNC(=O)CCNC(=O)[C@H](O)C(C)(C)COP(=O)([O-])OP(=O)([O-])OC[C@H]1O[C@@H](n2cnc3c(N)ncnc32)[C@H](O)[C@@H]1OP(=O)([O-])[O-]
- malonyl-CoA [malonyl-CoA(5−)]: CHEBI:57384; formula C24H33N7O19P3S, charge -5; SMILES CC(C)(COP(=O)([O-])OP(=O)([O-])OC[C@H]1O[C@@H](n2cnc3c(N)ncnc32)[C@H](O)[C@@H]1OP(=O)([O-])[O-])[C@@H](O)C(=O)NCCC(=O)NCCSC(=O)CC(=O)[O-]
- H(+) [hydron]: CHEBI:15378; formula H, charge 1; SMILES [H+]
- 3-oxo-(8Z,11Z,14Z)-eicosatrienoyl-CoA [(8Z,11Z,14Z)-3-oxoicosa-8,11,14-trienoyl-CoA(4−)]: CHEBI:71481; formula C41H62N7O18P3S, charge -4; SMILES CCCCC/C=C\C/C=C\C/C=C\CCCCC(=O)CC(=O)SCCNC(=O)CCNC(=O)[C@H](O)C(C)(C)COP(=O)([O-])OP(=O)([O-])OC[C@H]1O[C@@H](n2cnc3c(N)ncnc32)[C@H](O)[C@@H]1OP(=O)([O-])[O-]
- CO2 [carbon dioxide]: CHEBI:16526; formula CO2, charge 0; SMILES O=C=O
- CoA [coenzyme A(4−)]: CHEBI:57287; formula C21H32N7O16P3S, charge -4; SMILES CC(C)(COP(=O)([O-])OP(=O)([O-])OC[C@H]1O[C@@H](n2cnc3c(N)ncnc32)[C@H](O)[C@@H]1OP(=O)([O-])[O-])[C@@H](O)C(=O)NCCC(=O)NCCS
Reaction SMILES (left to right): CCCCC/C=C\C/C=C\C/C=C\CCCCC(=O)SCCNC(=O)CCNC(=O)[C@H](O)C(C)(C)COP(=O)([O-])OP(=O)([O-])OC[C@H]1O[C@@H](N2C=NC3=C2N=CN=C3N)[C@H](O)[C@@H]1OP(=O)([O-])[O-].CC(C)(COP(=O)([O-])OP(=O)([O-])OC[C@H]1O[C@@H](N2C=NC3=C2N=CN=C3N)[C@H](O)[C@@H]1OP(=O)([O-])[O-])[C@@H](O)C(=O)NCCC(=O)NCCSC(=O)CC(=O)[O-].[H+]>>CCCCC/C=C\C/C=C\C/C=C\CCCCC(=O)CC(=O)SCCNC(=O)CCNC(=O)[C@H](O)C(C)(C)COP(=O)([O-])OP(=O)([O-])OC[C@H]1O[C@@H](N2C=NC3=C2N=CN=C3N)[C@H](O)[C@@H]1OP(=O)([O-])[O-].O=C=O.CC(C)(COP(=O)([O-])OP(=O)([O-])OC[C@H]1O[C@@H](N2C=NC3=C2N=CN=C3N)[C@H](O)[C@@H]1OP(=O)([O-])[O-])[C@@H](O)C(=O)NCCC(=O)NCCS
Status: approved, chemically balanced.

Enzymes curated in Swiss-Prot (14 proteins, 10 organisms):
- Caenorhabditis elegans: elo-1, Long chain fatty acid elongase 1 (G5EEE5; physiological direction left-to-right; experimental; PMID:10829069, PMID:11972048)
- Homo sapiens (Human): ELOVL7, Very long chain fatty acid elongase 7 (A1L3X0; physiological direction left-to-right; experimental; PMID:20937905, PMID:21959040); ELOVL5, Very long chain fatty acid elongase 5 (Q9NYP7; physiological direction left-to-right; experimental; PMID:10970790, PMID:20937905)
- Rattus norvegicus (Rat): Elovl7, Very long chain fatty acid elongase 7 (D4ADY9; physiological direction left-to-right; by similarity); Elovl5, Very long chain fatty acid elongase 5 (Q920L7; physiological direction left-to-right; experimental; PMID:22216341)
- Bos taurus (Bovine): ELOVL7, Very long chain fatty acid elongase 7 (A0JNC4; physiological direction left-to-right; by similarity); ELOVL5, Very long chain fatty acid elongase 5 (Q2KJD9; physiological direction left-to-right; by similarity)
- Macaca fascicularis (Crab-eating macaque) (Cynomolgus monkey): ELOVL5, Very long chain fatty acid elongase 5 (Q4R516; physiological direction left-to-right; by similarity)
- Mus musculus (Mouse): Elovl5, Very long chain fatty acid elongase 5 (Q8BHI7; physiological direction left-to-right; by similarity); Elovl7, Very long chain fatty acid elongase 7 (Q9D2Y9; physiological direction left-to-right; by similarity)
- Pongo abelii (Sumatran orangutan) (Pongo pygmaeus abelii): ELOVL5, Very long chain fatty acid elongase 5 (Q5RFL5; physiological direction left-to-right; by similarity)
- Tachysurus fulvidraco (Yellow catfish) (Pimelodus fulvidraco): ELOVL5, Very long chain fatty acid elongase 5 (A0A0C5PHQ7; physiological direction left-to-right; by similarity)
- Xenopus laevis (African clawed frog): elovl5, Very long chain fatty acid elongase 5 (Q32NI8; physiological direction left-to-right; by similarity)
- Xenopus tropicalis (Western clawed frog) (Silurana tropicalis): elovl5, Very long chain fatty acid elongase 5 (Q5M8U1; physiological direction left-to-right; by similarity)

Literature: PMID:10829069, PMID:23597093

These participants make up RHEA:35379: (6Z,9Z,12Z)-octadecatrienoyl-CoA + malonyl-CoA + H(+) = 3-oxo-(8Z,11Z,14Z)-eicosatrienoyl-CoA + CO2 + CoA
Specific form of: a long-chain fatty acyl-CoA + malonyl-CoA + H(+) = a long-chain 3-oxo-fatty acyl-CoA + CO2 + CoA (RHEA:87635)
